Nifk (MGI:MGI:1915199)
Organism: Mus musculus
Type: Gene Ontology causal activity model

Annotated activities:
- Nifk has RNA binding [PMID 11342549]
Other statements:
- Nifk (located in cytoplasm) [PMID 11342549]
- Nifk (located in nucleolus) [PMID 11342549]